MYOD1: pathway-derived functional interactions
Reactome functional interaction network. Organism: Homo sapiens.

- MYOD1 acts on [activation, same complex, shared input] MEF2C, MYB.
- MYOD1 acts on [activation] ZFHX3.
- MYOD1 acts on and is inhibited (-) by [activation, inhibition, same complex, same reaction] EP300.
- MYOD1 acts on and is inhibited (-) by [activation, inhibition, same complex, shared input] SMAD3, SMAD4.
- MYOD1 acts on and is inhibited (-) by [activation, inhibition] HELLS, KLF16, MYCN.
- MYOD1 is acted on by [activation, same complex, shared input] KAT2B.
- MYOD1 is acted on by [activation] NCOA3.
- MYOD1 is functionally linked, without direction, to [same complex, same reaction] CREBBP.
- MYOD1 is functionally linked, without direction, to [same complex, shared input] HEY1, MEF2A, MEF2B, MEF2D, SIRT1, TCF3.
- MYOD1 is functionally linked, without direction, to [same reaction] E2F1, E2F2, E2F3, MAPK3, RARA, RB1, RXRA, TFDP1.
- MYOD1 is inhibited by (-) [inhibition] SP1.